Regulon: PhnF regulon
Species: Rhodococcus sp. RHA1
Database: RegPrecise 3
Biological process: Phosphonate utilization; 2-aminoethylphosphonate utilization
Regulator family: GntR/Others
Regulator locus tag: RHA1_ro06603
Regulog: PhnF - Nocardiaceae
Regulator type: Transcription factor
Size: 5 genes in 2 operons
Method: comparative genomics reconstruction; positions are relative to the first gene's start codon

Regulated operons:
- phnS-phnT-phnU-phnV. Sites: AATGGTCTATACCAAT at -108 (score 6); ACTGGTCTAGACCAAA at -61 (score 5.7). Genes: phnS (RHA1_ro06602): Probable 2-aminoethylphosphonate ABC transporter, periplasmic protein; phnT (RHA1_ro06601): Probable 2-aminoethylphosphonate ABC transporter, ATP-binding proteinin; phnU (RHA1_ro06600): Probable 2-aminoethylphosphonate ABC transporter, permease protein 1; phnV (RHA1_ro06599): Probable 2-aminoethylphosphonate ABC transporter, permease protein 2.
- phnF. Sites: TTTGGTCTAGACCAGT at -40 (score 5.7); ATTGGTATAGACCATT at 7 (score 6). Genes: phnF (RHA1_ro06603): Transcriptional regulator for phosphonate utilization, GntR family.
